Regulog: MdcY - Rhizobiales
Species: Rhizobiales
Database: RegPrecise 3
Biological process: Malonate metabolism
Regulator family: GntR/Others
Regulator type: Transcription factor
Genomes: Rhizobium sp. NGR234 (4 genes); Xanthobacter autotrophicus Py2 (3 genes); Rhizobium leguminosarum bv. viciae 3841 (4 genes); Bradyrhizobium japonicum USDA 110 (11 genes); Sinorhizobium meliloti 1021 (5 genes); Rhizobium etli CFN 42 (4 genes); Azorhizobium caulinodans ORS 571 (6 genes)
Most common sites: GTGTATACAA, TTGTATACAC, TTGTATACAA, GTGTATACAC, TTGCATACAA, TTGTATGCAA

Regulated gene orthologs, most conserved first:
- mdcY (Transcriptional regulator of malonate metabolism, GntR family): 7 of 7 genomes (NGR_b02870, Xaut_0520, RL0989, blr1279, SMa0160, RHE_CH00919, AZC_3296)
- matA (Malonyl-CoA decarboxylase (EC 4.1.1.9)): 6 of 7 genomes (NGR_b02860, Xaut_0519, RL0990, SMa0150, RHE_CH00920, AZC_3297)
- matB (Malonyl-CoA synthase): 5 of 7 genomes (NGR_b02850, Xaut_0518, RL0991, RHE_CH00921, AZC_3298)
- matC (malonate transporter): 3 of 7 genomes (NGR_b02840, RL0992, RHE_CH00922)
- matP (TRAP malonate transporter, periplasmic subunit): 2 of 7 genomes (SMa0157, AZC_3299)
- matQ (TRAP malonate transporter, small permease subunit): 2 of 7 genomes (SMa0155, AZC_3300)
- matM (TRAP malonate transporter, large permease subunit): 2 of 7 genomes (SMa0151, AZC_3301)
- mdcA (Malonate decarboxylase alpha subunit): 1 of 7 genomes (bll1276)
- mdcL (Malonate transporter, MadL subunit): 1 of 7 genomes (blr1277)
- mdcM (Malonate transporter, MadM subunit): 1 of 7 genomes (blr1278)
- mdcC (Malonate decarboxylase delta subunit): 1 of 7 genomes (bll0269)
- mdcD (Malonate decarboxylase beta subunit): 1 of 7 genomes (bll0268)
- mdcE (Malonate decarboxylase gamma subunit): 1 of 7 genomes (bll0267)
- mdcG (Phosphoribosyl-dephospho-CoA transferase (EC 2.7.7.-)): 1 of 7 genomes (bll0266)
- mdcB (Triphosphoribosyl-dephospho-CoA synthetase (EC 2.7.8.25)): 1 of 7 genomes (bll0265)
- mdcF (malonate transporter): 1 of 7 genomes (bll0264)
